Organism: Homo sapiens

Receptors in cell-cell communication lists:
- RXRA (Retinoic acid receptor RXR-alpha): listed by CellTalkDB, LIANA consensus, LRdb, OmniPath ligrecextra; PMID 32196115

Ligand: TGS1
Protein name: Trimethylguanosine synthase